Curated lipid reactions of one Homo sapiens enzyme (SwissLipids):

1. hexadecanoyl-CoA + sphinganine => CoA + H+ + N-hexadecanoylsphinganine (RHEA:36540)
2. 2-hydroxyhexadecanoyl-CoA + octadecasphinganine => N-(2-hydroxyhexadecanoyl)sphinganine + CoA + H+ (RHEA:36648)
3. hexadecanoyl-CoA + hexadecasphinganine => N-(hexadecanoyl)-hexadecasphinganine + CoA + H+ (RHEA:43041)
4. hexadecanoyl-CoA + sphinga-4E,14Z-dienine => CoA + H(+) + N-hexadecanoyl-sphinga-4E,14Z-dienine (RHEA:63889)
5. sphing-4-enine + hexadecanoyl-CoA => CoA + H+ + N-(hexadecanoyl)-sphing-4-enine (RHEA:36688)
6. 4-hydroxysphinganine + hexadecanoyl-CoA => CoA + H(+) + N-hexadecanoyl-4-hydroxysphinganine (RHEA:64009)

This is CERS5 (Ceramide synthase 5, Q8N5B7), Homo sapiens.